Text mining of the figure suggests these Homo sapiens genes: NCK2, PXN, RSU1, VCL, NACA, LEF1, KRT18, DSP, VIM, BMP2

Caption: Integrin-linked kinase (ILK) signaling pathway is altered following RVFV infection. Changes in differential gene expression depicted over the ILK signaling canonical pathway generated by IPA. Red indicates genes that are upregulated, while green represents genes that are downregulated. Gray indicates genes that are in the dataset, but did not meet the fold-change or p-value threshold. Color gradients indicate that a subunit of that complex is upregulated or downregulated.
Paper: Alterations in the host transcriptome in vitro following Rift Valley fever virus infection. Chelsea Pinkham, et al. Sci Rep. 2017;7:14385. PMC5662566, Figure 3
Pathway figure: Integrin-linked kinase (ILK) signaling pathway is altered following RVFV infection
